Psmb8: innate immunity interactions
Curated in InnateDB. Organism: Mus musculus.

Psmb8 interacts with Irf8 (physical association; Psmb8 dna). chromatin immunoprecipitation array, macrophage, ascites, PMID 21731497